Pathway: IMP biosynthesis via de novo pathway
Organism: Streptococcus gordonii (strain Challis / ATCC 35105 / BCRC 15272 / CH1 / DL1 / V288)

Class: Purine metabolism

Sub-pathway: 5-amino-1-(5-phospho-D-ribosyl)imidazole from N(2)-formyl-N(1)-(5-phospho-D-ribosyl)glycinamide
Step 2 of 2: Phosphoribosylformylglycinamidine cyclo-ligase, gene purM (SGO_0037), UniProt A8AU99, EC 6.3.3.1
  2-formamido-N(1)-(5-O-phospho-beta-D-ribosyl)acetamidine + ATP = 5-amino-1-(5-phospho-beta-D-ribosyl)imidazole + ADP + phosphate + H(+) [RHEA:23032]
  Location: Cytoplasm
  Evidence for the pathway: by sequence model

Sub-pathway: 5-amino-1-(5-phospho-D-ribosyl)imidazole-4-carboxamide from 5-amino-1-(5-phospho-D-ribosyl)imidazole-4-carboxylate
Step 1 of 2: Phosphoribosylaminoimidazole-succinocarboxamide synthase, gene purC (SGO_0034), UniProt A8AU96, EC 6.3.2.6
  5-amino-1-(5-phospho-D-ribosyl)imidazole-4-carboxylate + L-aspartate + ATP = (2S)-2-[5-amino-1-(5-phospho-beta-D-ribosyl)imidazole-4-carboxamido]succinate + ADP + phosphate + 2 H(+) [RHEA:22628]
  Evidence for the pathway: by sequence model

Sub-pathway: 5-formamido-1-(5-phospho-D-ribosyl)imidazole-4-carboxamide from 5-amino-1-(5-phospho-D-ribosyl)imidazole-4-carboxamide (10-formyl THF route)
Step 1 of 1: Bifunctional purine biosynthesis protein PurH, gene purH (SGO_0040), UniProt A8AUA2, EC 2.1.2.3, 3.5.4.10
  (6R)-10-formyltetrahydrofolate + 5-amino-1-(5-phospho-beta-D-ribosyl)imidazole-4-carboxamide = 5-formamido-1-(5-phospho-D-ribosyl)imidazole-4-carboxamide + (6S)-5,6,7,8-tetrahydrofolate [RHEA:22192]
  IMP + H2O = 5-formamido-1-(5-phospho-D-ribosyl)imidazole-4-carboxamide [RHEA:18445]
  Evidence for the pathway: by sequence model

Sub-pathway: IMP from 5-formamido-1-(5-phospho-D-ribosyl)imidazole-4-carboxamide
Step 1 of 1: Bifunctional purine biosynthesis protein PurH, gene purH (SGO_0040), UniProt A8AUA2, EC 2.1.2.3, 3.5.4.10
  (6R)-10-formyltetrahydrofolate + 5-amino-1-(5-phospho-beta-D-ribosyl)imidazole-4-carboxamide = 5-formamido-1-(5-phospho-D-ribosyl)imidazole-4-carboxamide + (6S)-5,6,7,8-tetrahydrofolate [RHEA:22192]
  IMP + H2O = 5-formamido-1-(5-phospho-D-ribosyl)imidazole-4-carboxamide [RHEA:18445]
  Evidence for the pathway: by sequence model
